Stx7 (MGI:MGI:1858210)
GO-CAM causal activity model. Organism: Mus musculus.

Annotated activities:
- Stx7 has SNARE binding [sequence orthology: PMID 24550300]
- Stx7 has protein binding; input Vps18 [physical interaction: PMID 14668490]
- Stx7 has protein binding; input Entpd2 [physical interaction: PMID 11591653]
Other statements:
- Stx7 (located in endosome) [direct assay: PMID 19549681]
- Stx7 (located in perinuclear region of cytoplasm) [direct assay: PMID 18321981]